uroporphyrin-III C-methyltransferase / precorrin-2 dehydrogenase / sirohydrochlorin ferrochelatase
KEGG ortholog K02302
Symbol: cysG
EC: 2.1.1.107, 1.3.1.76, 4.99.1.4

## Reactions catalysed
* Siroheme + 2 H+ <=> Fe2+ + Sirohydrochlorin (R02864)
* 2 S-Adenosyl-L-methionine + Uroporphyrinogen III <=> 2 S-Adenosyl-L-homocysteine + Precorrin 2 (R03194)
* Precorrin 2 + NAD+ <=> Sirohydrochlorin + NADH + H+ (R03947)

## Pathways
* Porphyrin metabolism (map00860)
* Metabolic pathways (map01100)
* Biosynthesis of secondary metabolites (map01110)
* Microbial metabolism in diverse environments (map01120)
* Biosynthesis of cofactors (map01240)

## Modules
* Siroheme biosynthesis, glutamyl-tRNA => siroheme (M00846)
* Cobalamin biosynthesis, anaerobic, uroporphyrinogen III => sirohydrochlorin => cobyrinate a,c-diamide (M00924)

## Functional classification
* Enzymes > 1. Oxidoreductases > 1.3  Acting on the CH-CH group of donors > 1.3.1  With NAD+ or NADP+ as acceptor > 1.3.1.76  precorrin-2 dehydrogenase
* Enzymes > 2. Transferases > 2.1  Transferring one-carbon groups > 2.1.1  Methyltransferases > 2.1.1.107  uroporphyrinogen-III C-methyltransferase
* Enzymes > 4. Lyases > 4.99  Other lyases > 4.99.1  Sole sub-subclass for lyases that do not belong in the other subclasses > 4.99.1.4  sirohydrochlorin ferrochelatase

## Genes in model organisms
* Escherichia coli K-12 MG1655: cysG
* Mycobacterium tuberculosis H37Rv: cysG
* Pseudomonas aeruginosa PAO1: cysG

## Cross-references
* COG: COG0007 COG1648
* GO: 0004851 0043115 0004325

## References
* Woodcock SC et al. Effect of mutations in the transmethylase and dehydrogenase/chelatase domains of sirohaem synthase (CysG) on sirohaem and cobalamin biosynthesis. Biochem J 330:121-9 (1998) PMID:9461500
